MNXR102764: Phosphatidylinositol-4-phosphate 4-phosphatase, nuclear

Reaction: 1-phosphatidyl-1D-myo-inositol 4-phosphate(3-) + H2O = 1-phosphatidyl-1D-myo-inositol(1-) + phosphate
Not balanced or not checked.

The same reaction in each source database:
- BiGG PI4P4Pn_cho (Phosphatidylinositol-4-phosphate 4-phosphatase, nuclear): Phosphate + 1-phosphatidyl-1D-myo-inositol(1-) = H2O H2O + 1-phosphatidyl-1D-myo-inositol 4-phosphate(3-)
- BiGG PI4PP_cho (Phosphatidylinositol-4-phosphate 4-phosphatase): Phosphate + 1-phosphatidyl-1D-myo-inositol(1-) = H2O H2O + 1-phosphatidyl-1D-myo-inositol 4-phosphate(3-)
